Pathway: lipoprotein biosynthesis (signal peptide cleavage)
Organism: Listeria monocytogenes serotype 4b (strain F2365)

Class: Protein modification

Member: Lipoprotein signal peptidase, gene lspA (LMOf2365_1872), UniProt Q71YH2, EC 3.4.23.36
  Release of signal peptides from bacterial membrane prolipoproteins. Hydrolyzes -Xaa-Yaa-Zaa-|-(S,diacylglyceryl)Cys-, in which Xaa is hydrophobic (preferably Leu), and Yaa (Ala or Ser) and Zaa (Gly or Ala) have small, neutral side chains.
  Location: Cell membrane; Multi-pass membrane protein
  Function: This protein specifically catalyzes the removal of signal peptides from prolipoproteins.
  Evidence for the pathway: by sequence model
